microRNA: hsa-miR-1252-3p
Species: Mus musculus
Database: miRTarBase
Content: experimentally tested microRNA to target interactions; genes are those of the organism named

Weak evidence from HITS-CLIP聽, PMID 24038734 (3):
- Thbs1 (thrombospondin 1)
- Wars1 (tryptophanyl-tRNA synthetase1)
- Eid1 (EP300 interacting inhibitor of differentiation 1)
